Drug group: Aceclidine
KEGG drug group DG03358

[Class]
Neuropsychiatric agent
DG01490  Muscarinic cholinergic receptor agonist

[Members]
D02750  Aceclidine (USAN/INN)
D13152  Aceclidine hydrochloride  <US>

[Comment]
ATC code: S01EB08
